# OGFR
Organism: Homo sapiens
Protein name: Opioid growth factor receptor

Ligands in cell-cell communication lists:
1. PENK (Proenkephalin-A): listed by Baccin 2019 (via LIANA), CellTalkDB, Cellinker (via LIANA), ConnectomeDB2025, EMBRACE (via LIANA), HPMR (via LIANA), LIANA consensus, LRdb, NicheNet v1, NicheNet v2, OmniPath ligrecextra, Ramilowski 2015, connectomeDB2020, iTALK; secreted ligand; literature supported; stimulation; PMID 16820893, 17332915